EC 4.1.99.3: deoxyribodipyrimidine photo-lyase (BRENDA) (part 1 of 11)
Reaction: cyclobutadipyrimidine (in DNA) = 2 pyrimidine residues (in DNA)
Class: Lyases > Carbon-carbon lyases > Other carbon-carbon lyases
Synonyms: AMV025, AtCry1, AtCry3, BsUvrC, Cc-phr2, CDP photolyase, class I CPD photolyase, class I cyclobutane pyrimidine dimer photolyase, class I photolyase, class II CPD photolyase, class II CPD-DNA photolyase, class II cyclobutane pyrimidine dimer photolyase, class II DNA photolyase, class II photolyase, CPD class I photolyase, CPD photolyase, CPD photolyase photolyase, CPD specific photolyase, CPD-class I photolyase, CPD-photolyase, CPD-Phr, CPD-specific DNA photolyase, CPD1, CPD2PHR, CPDI, CPDII, CPDphr, Cry-DASH, Cry1, Cry2, cry3, CryA, cryptochrome 1, cryptochrome 3, cryptochrome-DASH, CsPHR, cyclobutane pyrimidine dimer photolyase, cyclobutane pyrimidine dimer PHR, cyclobutane pyrimidine dimer specific photolyase, cyclobutane pyrimidine dimer-class I photolyase, cyclobutane pyrimidine dimer-specific DNA photolyase, DASH cryptochrome, deoxyribodipyrimidine photolyase, deoxyribodipyrimidine photolyase type I enzyme, deoxyribonucleate pyrimidine dimer lyase (photosensitive), deoxyribonucleic cyclobutane dipyrimidine photolyase, deoxyribonucleic photolyase, dipyrimidine photolyase (photosensitive), DNA cyclobutane dipyrimidine photolyase, DNA photolyase, DNA photolyase type I enzyme, DNA repair protein photolyase, DNA-photoreactivating enzyme, eukaryotic Class II CPD PHR, eukaryotic class II cyclobutane pyrimidine dimer photolyase, lyase, deoxyribonucleate pyrimidine dimer, MmCPDII, MM_0852, photolyase, photolyase I, photolyase orthologue, photoreactivating enzyme, PHR, phr A photolyase, PHR1, PHR2, phrA, PhrB, PhrB orthologue, PhrB photolyase, PL, PRE, primase, Saci_1227, St-photolyase, thymine dimer by photolyase, VcCry1, VcPHR, Ver3Phr, XlCry-DASH

Protein in Escherichia coli: studied in [Weinfeld 1988, Husain 1987a, Payne 1987, Sancar  1987, Sutherland 1986, Koka 1984, Sancar 1984b, Sutherland 1981, Snapka 1980, Werbin 1977a, Snapka 1977, Boatwright 1975, Heelis 1986, Hejmadi 1992, Park 1995, Heelis 1987, Sancar 1990, Heelis 1990, Husain 1987b, Thoma 1999, Christine 2002, Aubert 1999, Nakayama 2004, Kavakli 2004, Henry 2004]; studied in [Kapetanaki 2004, Hu 2008, Yang 2006, Xu 2006, Yang 2007, Sancar 2006, Prytkova 2007, Xu 2008a, Goosen 2008, Lukacs 2008, Kao 2008, Balland 2009, Sancar 2008, Murphy 2008, Yang 2008, Henbest 2008, Thiagarajan 2010, Okafuji 2010, Moldt 2009, Byrdin 2010, Sokolowsky 2010, Lucas-Lledo 2009, Chang 2010, Chaves 2011a, Brettel 2010]; studied in [Xu 2010b, Wijaya 2013, Wilson 2011, Liu 2011]; a strain carrying the overproducing plasmid [Sancar 1984a]; phrB (P00914) [Byrdin 2007, Essen 2006, Lukacs 2006, Byrdin 2008, Mueller 2009, Kodali 2009, Sancar 2016, Zhang 2017, Mueller 2016, Rousseau 2018, Narayanan 2017, Kavakli 2017, Liu 2015, Zhang 2016, Vechtomova 2020]; phrB (P00914) (strain pMS969) [Schelvis 2015]
Reaction and mechanism in Escherichia coli: cyclobutadipyrimidine (in DNA) = 2 pyrimidine residues (in DNA) (the reaction is initiated by blue light and proceeds through long-range energy transfer, single electron transfer and enzyme catalysis by a radical mechanism) [Park 1995]; cyclobutadipyrimidine (in DNA) = 2 pyrimidine residues (in DNA) (mechanism) [Sancar 1990]; cyclobutadipyrimidine (in DNA) = 2 pyrimidine residues (in DNA) (mechanism of photoactivation) [Aubert 1999]; cyclobutadipyrimidine (in DNA) = 2 pyrimidine residues (in DNA) (results support the electron hopping mechanism by which electron transfer from W306 to the flavin is mediated in a three-step electron hopping process (W306 to W359 to W382 to FADH)) [Byrdin 2007]; cyclobutadipyrimidine (in DNA) = 2 pyrimidine residues (in DNA) (upon absorption of a visible photon, the photoexcited flavin radical FADH abstracts an electron from nearby W382. The tryptophanyl radical W382 thus formed abstracts an electron from the nearby middle tryptophan, W359. W359 radical abstracts an electron from W306. As the second and third steps are faster than the first one, the intermediate states are not populated in wild-type photolyase to any significant extent and escape spectroscopic detection. The described forward electron transfer steps between the tryptophans are in competition with back electron transfer from FADH- to the respective tryptophanyl cation radical, so that the quantum yield of formation of the terminal W306 radical is only 20%. W306 radical releases a proton to the aqueous phase in 200 ns. The resulting neutral radical W306 radical can be reduced by extrinsic reductants, leaving a photolyase that contains FADH as required for photorepair of DNA) [Chaves 2011a]; cyclobutadipyrimidine (in DNA) = 2 pyrimidine residues (in DNA) (reaction mechanism, overview) [Wijaya 2013]; cyclobutadipyrimidine (in DNA) = 2 pyrimidine residues (in DNA) (the DNA repair enzyme recognizes a solvent-exposed cyclobutadipyrimidine as part of its damage recognition mechanism) [Wilson 2011]; cyclobutadipyrimidine (in DNA) = 2 pyrimidine residues (in DNA) (cyclic electron-transfer radical mechanism with two fundamental processes, electron-tunneling pathways and cyclobutane ring splitting, the cyclobutane pyrimidine dimer splits in two sequential steps within 90 ps and the electron tunnels between the cofactor and substrate through a remarkable route with an intervening adenine, dynamics and mechanism of cyclobutane pyrimidine dimer repair by DNA photolyase, overview) [Liu 2011]
Reaction and mechanism in Escherichia coli: cyclobutadipyrimidine (in DNA) = 2 pyrimidine residues (in DNA) (radical mechanism through a cyclic redox reaction. Photolyase binds DNA containing a CPD because the thymine dimer distorts the backbone of the DNA. Upon binding to damaged DNA, through ionic interactions between the positively charged groove on the photolyase surface and negatively charged DNA phosphodiester backbone the enzyme pulls the thymine dimer out from within the helix and into the core of the enzyme so that the thymine dimer is within Van der Waals contact with FADH-. It makes a very staple complex, and nothing happens until folate absorbs a photon and transfers the excitation energy to the flavin cofactor. The excited-state flavin, FADH- radical, repairs the thymine dimer by a cyclic redox reaction, and then the enzyme dissociates from the DNA to go on in search of other damage sites to carry out the repair reactions again) [Sancar 2016]; cyclobutadipyrimidine (in DNA) = 2 pyrimidine residues (in DNA) (the repair of CPD reveals seven electron-transfer (ET) reactions among ten elementary steps by a cyclic ET radical mechanism through bifurcating ET pathways, a direct tunneling route mediated by the intervening adenine and a two-step hopping path bridged by the intermediate adenine from the cofactor to damaged DNA, through the conserved folded flavin at the active site. Repair photocycle of the PLs and development of a unified repair mechanism for all CPD PLs with the critical, bifurcating electron transfer pathways through the folded flavin cofactor in the conserved active site structure, overview) [Zhang 2017]; cyclobutadipyrimidine (in DNA) = 2 pyrimidine residues (in DNA) (reduced anionic flavin adenine dinucleotide (FADH-) is the critical cofactor in DNA photolyase (PL) for the repair of cyclobutane pyrimidine dimers (CPD) in UV-damaged DNA. The initial step involves photoinduced electron transfer from FADH- radical to the CPD. The adenine (Ade) moiety is nearly stacked with the flavin ring, an unusual conformation compared to other FAD-dependent proteins) [Narayanan 2017]; cyclobutadipyrimidine (in DNA) = 2 pyrimidine residues (in DNA) (reaction mechanisms of CPD DNA photolyase and cytochrome DASH, detailed overview. Proposed intraprotein electron transfer from W306 to FADH radical is not a part of the normal photolyase photocycle in vivo) [Kavakli 2017]; cyclobutadipyrimidine (in DNA) = 2 pyrimidine residues (in DNA) (dynamics and mechanism of CPD repair by photolyase, detailed overview. In contrast to the computational reaction model the thymine dimer splits by a sequential pathway) [Liu 2015]
Reaction and mechanism in Escherichia coli: cyclobutadipyrimidine (in DNA) = 2 pyrimidine residues (in DNA) (photo-induced intramolecular electron transfer in photolyases and initial electron-transfer bifurcation in repair complexes. Seven electron-transfer reactions in 10 elementary steps in all classes of CPD photolyases. Unified electron-transfer pathway through a conserved structural configuration that bifurcates to favor direct tunneling in prokaryotes and a two step hopping mechanism in eukaryotes. Complete photocycles of CPD repair by class I and class II PLs, overview) [Zhang 2016]
Natural substrates and products in Escherichia coli: cyclobutadipyrimidine in DNA -> ? (the enzyme binds to DNA containing pyrimidine dimers with high affinity and then breaks the cyclobutane ring joining the two pyrimidines of the dimer in a light-dependent reaction, 300-500 nm) [Husain 1987a]; cyclobutadipyrimidine in DNA -> ? (the enzyme converts the energy of light of near UV to visible wavelengths into chemical energy to break the cyclobutane ring of pyrimidine dimers in DNA and thus prevents the lethal and mutagenic effects of far UV, 200-300 nm) [Sancar  1987]; cyclobutadipyrimidine in DNA -> ? (light-dependent(300-600 nm) monomerization of cyclobutyl pyrimidine dimers, formed between adjacent pyrimidines on the same DNA strand, upon exposure to UV irradiation, 220-320 nm) [Sutherland 1981]; major pathway to remove UV-induced DNA lesions from the genome [Thoma 1999]; photoreduction by intraprotein electron transfer is not part of the photolyase photocycle under physiological conditions [Kavakli 2004]; absolute dependence of catalysis by photolyase on light [Sancar 2008]; cyclobutadipyrimidine (in DNA) -> 2 pyrimidine residues (in DNA) (photolyases utilize near-ultraviolet blue light to specifically repair the major photoproducts of UV-induced damaged DNA. The enzyme specifically repairs CPD lesions) [Wijaya 2013]; cyclobutadipyrimidine (in DNA) -> 2 pyrimidine residues (in DNA) [Liu 2011, Sancar 2016, Zhang 2017, Schelvis 2015, Mueller 2016, Rousseau 2018, Narayanan 2017, Kavakli 2017, Liu 2015, Zhang 2016, Vechtomova 2020]
Substrates and products in Escherichia coli: cyclobutadipyrimidine in DNA -> pyrimidine residues in DNA [Weinfeld 1988, Payne 1987, Sancar  1987, Koka 1984, Sancar 1984a, Sancar 1984b, Snapka 1980, Werbin 1977a, Snapka 1977, Boatwright 1975, Heelis 1986, Hejmadi 1992, Park 1995, Heelis 1987, Sancar 1990, Heelis 1990, Goosen 2008, Lukacs 2008, Kao 2008, Balland 2009, Sancar 2008, Murphy 2008, Byrdin 2008, Yang 2008, Henbest 2008]; cyclobutadipyrimidine in DNA -> pyrimidine residues in DNA (the unique configuration of the phosphodiester backbone in the strand containing the pyrimidine dimer, as well as the cyclobutane ring of the dimer itself are the important structural determinants of the substrate for recognition by photolyase) [Husain 1987a]; cyclobutadipyrimidine in DNA -> pyrimidine residues in DNA (no activity towards (6-4)pyrimidine-cytosine products in DNA) [Sutherland 1986]; cyclobutadipyrimidine in DNA -> pyrimidine residues in DNA (inactive on dimers in RNA) [Sutherland 1986]; cyclobutadipyrimidine in DNA -> pyrimidine residues in DNA (active on cis-syn-cyclobutylpyrimidine dimers in supercoiled DNA as in linear DNA) [Sutherland 1986]; pyrimidine dimer in DNA -> 2 pyrimidine residues in DNA [Sancar 1984a]; cyclobutadipyrimidine in DNA -> pyrimidine residues in DNA (light-dependent(300-600 nm) monomerization of cyclobutyl pyrimidine dimers, formed between adjacent pyrimidines on the same DNA strand, upon exposure to ultraviolet irradiation, 220-320 nm) [Sutherland 1981]; cyclobutadipyrimidine in DNA -> pyrimidine residues in DNA (binds to DNA containing pyrimidine dimers in a light-independent step and repairs the pyrimidine dimer upon absorbing a photon in the 300-600 nm range) [Husain 1987b]; cyclobutadipyrimidine in DNA -> 2 pyrimidine residues in DNA (upon binding of DNA, the enzyme flips the pyrimidine dimer out of the duplex into a hole that contains the catalytic cofactor. The cyclobutane ring is then split by a light-initiated electron transfer reaction) [Thoma 1999]; cyclobutadipyrimidine in nucleosome DNA -> 2 pyrimidine residues in nucleosome DNA (folding of DNA in nucleosomes efficiently protects DNA from being repaired) [Thoma 1999]; cyclobutadipyrimidine in DNA -> 2 pyrimidine residues in DNA (enzyme uses light to repair cyclobutylpryrimidine dimers in DNA, local structure around the thymidine lesion changes dramatically upon binding to photolyase) [Christine 2002]; cyclobutadipyrimidine in DNA -> 2 pyrimidine residues in DNA [Aubert 1999, Byrdin 2007, Yang 2007]
Substrates and products in Escherichia coli: cis-syn cyclobutadipyrimidine dimer DNA -> pyrimidine residues in DNA [Nakayama 2004]; cyclobutadipyrimidine in DNA -> 2 pyrimidine residues in DNA (steady-state fluorescence measurements of single- and double-stranded oligonucleotides shows that the local region around the 5'-side of the cyclobutadipyrimidine lesion is more disrupted and destacked than the 3'-side in substrate-protein complexes) [Yang 2006]; 4-amino-6-methyl-8-(2'-deoxy-beta-D-ribofuranosyl)-7(8H)-pteridone (6MAP) is a fluorescent adenine analogue that demonstrates high sensitivity to base-stacking interactions in duplex DNA. 6MAP is a sensitive probe of cyclobutylpyrimidine dimers base flipping by photolyase and does does not interfere with the repair of the substrate. It is shown that 6MAP/cyclobutylpyrimidine dimers duplexes are true substrates of photolyase [Yang 2007]; cyclobutadipyrimidine in DNA -> pyrimidine residues in DNA (catalyzes the repair of cyclobutadipyrimidine dimers in DNA under near-UV or blue light irradiation) [Xu 2008a]; a novel substrate (a modified thymidine 10-mer with a central cyclobutane pyrimidine dimer and all bases, except the one at the 3' end, replaced by 5,6-dihydrothymine) is repaired with an efficiency very similar to that of the conventional substrates (a 10-mer of unmodified thymidines containing a central cyclobutane pyrimidine dimer and an acetone-sensitized thymidine 18-mer containing in average six randomly distributed cyclobutane pyrimidine dimers per strand). Significantly lower repair quantum yield for the holoenzyme compared to its apo form due to an additional process, i.e., excitation energy transfer from the antenna cofactor to the reduced flavin [Thiagarajan 2010]; DNA repair protein [Mueller 2009]; cyclobutadipyrimidine in DNA -> ? (photolyase binds tighter to substrate than cryptochrome 1, binding constant is slightly sensitive to oxidation state) [Sokolowsky 2010]; cyclobutadipyrimidine in DNA -> ? (about 20times more pyrimidine dimers are bound to the yeast photolyase than to the Escherichia coli photolyase. Ratio between the enzyme's binding constant for pyrimidine dimers and its binding constant for nondamaged DNA is very similar for yeast and Escherichia coli photolyases) [Lucas-Lledo 2009]; cyclobutadipyrimidine in DNA -> ? (presence of a very rigid antenna binding site, a relatively rigid active site in CPD photolyase but with large local orientation flexibility) [Chang 2010]; cyclobutadipyrimidine (in DNA) -> 2 pyrimidine residues (in DNA) (repair of a single CPD lesion within a double-stranded DNA molecule) [Wijaya 2013]
Substrates and products in Escherichia coli: the enzyme shows light-induced reduction of FAD, and photorepair involves the transfer of an electron from the photoexcited reduced FAD to the damaged DNA for cleaving the dimers to maintain the DNA's integrity, substrate specificity, overview [Wijaya 2013]; cis,syn-cyclobutane pyrimidine dimer -> 2 pyrimidine residues (substrate binding and substrate conformation by isothermal titration calorimetry, overview) [Wilson 2011]; electrostatic interactions and protonation are affected by the oxidation state of the required FAD cofactor and substrate conformation [Wilson 2011]; cyclobutadipyrimidine (in DNA) -> 2 pyrimidine residues (in DNA) (various CPD substrates, T-T, T-U, U-T, U-U dimers) [Liu 2011]; cyclobutadipyrimidine (in DNA) -> 2 pyrimidine residues (in DNA) (the entire catalytic cycle is complete in 1.2 ns, and the enzyme repairs thymine dimer with a quantum yield of 0.9) [Sancar 2016]; direct measurements of photolyase binding to cyclobutane pyrimidine dimers (CPD)-containing undecamer DNA that has been labeled with a fluorophore, photolyase csCPD-DNA binding kinetics detected by fluorescence spectroscopy, overview. Preparation and purification of csCPD-containing oligonucleotides. Photolyase finds its target through a three-dimensional diffusion-controlled search. Photolyase may not recognize an intrahelical CPD but only an extrahelical CPD [Schelvis 2015]; photochemistry of wild-type and N378D mutant DNA photolyase with oxidized FAD cofactor studied by transient absorption spectroscopy, overview [Mueller 2016]; enzyme in complex with CPD moiety, molecular docking study [Rousseau 2018]; anaerobic repair assay in argon atmosphere [Narayanan 2017]; cyclobutadipyrimidine (in DNA) -> 2 pyrimidine residues (in DNA) (the pyrimidine dimer is flipped out from the DNA helix into the central cavity, thereby coming within van der Waals contact distance of the FAD molecule. This central pocket is lined on one side with hydrophobic residues and with polar residues on the other, thus matching the asymmetric polarity of the thymidine dimer) [Kavakli 2017]; detailed repair dynamics of damaged DNA by photolyases and a biomimetic system through resolving all elementary steps on the ultrafast timescales, including multiple intermolecular electron- and proton-transfer reactions and bond-breaking and -making processes [Liu 2015]
Cofactors in Escherichia coli: FADH2 (purified enzyme contains a stable neutral radical FAD that is not active in dimer repair. Dimer repair observed with the enzyme containing FAD in the radical form at shorter wavelength is probably photoreduction of the radical FAD followed by dimer repair by enzyme-bound FADH2) [Payne 1987]; FADH2 (FADH2 cofactor) [Sancar  1987, Heelis 1987]; pterin (cofactor) [Sancar  1987]; ATP (stimulates, utilization of ATP for the photorepair process of the pyrimidine dimer containing DNA, not only an allosteric effector) [Koka 1984]; FADH2 (FAD chromophore) [Sancar 1984b]; FADH2 (electron donation by excited states of enzyme-bound FADH2 is the mechanism of flavin photosensitized dimer repair by DNA photolyase) [Heelis 1986]; FADH2 (enzyme contains FADH2 and a second chromophore. Enzyme with a photodecomposed second chromophore retains full activity) [Heelis 1987]; flavin (enzyme contains a stable flavin radical, the one-electron reduction potential of the excited quartet state of the flavin radical must be at least 1.23 V more positive than the ground state) [Heelis 1990]; FADH2 [Aubert 1999, Kapetanaki 2004, Lukacs 2008, Kodali 2009]; FADH2 (catalytic cofactor) [Kavakli 2004]; methenyltetrahydrofolate the enzyme utilizes the the antenna cofactor to harvest light energy for the repair of thymine dimers in DNA. For this purpose, the enzyme evolved to bind the cofactor and red-shift its absorption maximum by 25 nm [Henry 2004]; FAD [Hu 2008, Byrdin 2007, Xu 2006, Thiagarajan 2010, Okafuji 2010, Chaves 2011a, Brettel 2010, Rousseau 2018, Vechtomova 2020]; methenyltetrahydrofolate [Xu 2006, Okafuji 2010, Kodali 2009, Chang 2010]; FADH2 (the isoalloxazine ring is sandwiched between a salt bridge comprising an arginine and an aspartate residue: R344/D372 and short polypeptide stretches: A377-N378/G381-W382. Another conserved interaction is a hydrogen bond formed between the N5 nitrogen of the isoalloxazine group and a conserved asparagine: N378) [Essen 2006]; FADH2 (results indicate that both charge recombination of the primary charge separation state FADH-W382 and electron transfer from W359 to W382 occur with time constants below 4 ps, considerably faster than the initial W382-FADH electron-transfer step.) [Lukacs 2006]; FADH2 (computational calculations demonstrate that the localization of the FADH-donor state on the flavin ring enhances the electronic coupling between the flavin and the dimer by permitting shorter electron-transfer pathways to the dimer that have single through-space jumps. Therefore, in photolyase, the photo-excitation itself enhances the electron transfer rate by moving the electron towards the dimer) [Prytkova 2007]

References:
[Weinfeld 1988] Weinfeld, M.; Paterson, M.C. DNA cyclobutane pyrimidine dimers with a cleaved internal phosphodiester bond can be photoenzymatically reversed by Escherichia coli PhrB photolyase (1988), Nucleic Acids Res., 16, 5693.
[Husain 1987a] Husain, I.; Sancar, G.B.; Holbrooks, S.R.; Sancar, A. Mechanism of damage recognition by Escherichia coli DNA photolyase (1987), J. Biol. Chem., 262, 13188-13197.
[Payne 1987] Payne, G.; Heelis, P.F.; Rohrs, B.R.; Sancar, A. The active form of Escherichia coli DNA photolyase contains a fully reduced flavin and not a flavin radical, both in vivo and in vitro (1987), Biochemistry, 26, 7121-7127.
[Sancar  1987] Sancar , G.B.; Sancar, A. Structure and function of DNA photolyases (1987), Trends Biochem. Sci., 12, 259-261.
[Sutherland 1986] Sutherland, B.M.; Oliveira, O.M.; Ciarrocchi, G.; Brash, D.E.; Haseltine, W.A.; Lewis, R.J.; Hanawalt, P.C. Substrate range of the 40,000-dalton DNA-photoreactivating enzyme from Escherichia coli (1986), Biochemistry, 25, 681-687.
[Koka 1984] Koka, P. Stimulation of Escherichia coli DNA photoreactivating enzyme activity by adenosine 5' triphosphate (1984), Biochemistry, 23, 2914-2922.
[Sancar 1984a] Sancar, A.; Smith, F.W.; Sancar, G.B. Purification of Escherichia coli DNA photolyase (1984), J. Biol. Chem., 259, 6028-6032.
[Sancar 1984b] Sancar, A.; Sancar, G.B. Escherichia coli DNA photolyase is a flavoprotein (1984), J. Mol. Biol., 172, 223-227.
[Sutherland 1981] Sutherland, B.M. Photoreactivating enzymes (1981), The Enzymes, 3rd Ed. (Boyer, P. D. , ed. ), 14, 481-505.
[Snapka 1980] Snapka, R.M.; Sutherland, B.M. Escherichia coli photoreactivating enzyme: purification and properties (1980), Biochemistry, 19, 4201-4208.
[Werbin 1977a] Werbin, H. DNA photolyase (1977), Photochem. Photobiol., 26, 675-678.
[Snapka 1977] Snapka, R.M.; Fuselier, C.O. Photoreactivating enzyme from Escherichia coli (1977), Photochem. Photobiol., 25, 415-420.
[Boatwright 1975] Boatwright, D.T.; Madden, J.J.; Denson, J.; Werbin, H. Yeast DNA photolyase: molecular weight, subunit structure, and reconstruction of active enzyme from its subunits (1975), Biochemistry, 14, 5418-5421.
[Heelis 1986] Heelis, P.F.; Sancar, A. Photochemical properties of Escherichia coli DNA photolyase: a flash photolysis study (1986), Biochemistry, 25, 8163-8166.
[Hejmadi 1992] Hejmadi, V.S.; Verma, N.C. Presence of RNA from yeast inhibits the photoreactivation of UV-irradiated DNA by Phr A photolyase from Escherichia coli (1992), Indian J. Exp. Biol., 30, 756-758.
[Park 1995] Park, H.W.; Kim, S.T.; Sancar, A.; Deisenhofer, J. Crystal structure of DNA photolyase from Escherichia coli [see comments (1995), Science, 268, 1866-1872.
[Heelis 1987] Heelis, P.F.; Payne, G.; Sancar, A. Photochemical properties of Escherichia coli DNA photolyase: selective photodecomposition of the second chromophore (1987), Biochemistry, 26, 4634-4640.
[Sancar 1990] Sancar, G.B. DNA photolyases: physical properties, action mechanism, and roles in dark repair (1990), Mutat. Res., 236, 147-160.
[Heelis 1990] Heelis, P.F.; Okamura, T.; Sancar, A. Excited-state properties of Escherichia coli DNA photolyase in the picocosecond to millisecond time scale (1990), Biochemistry, 29, 5684-5698.
[Husain 1987b] Husain, I.; Sancar, A. Binding of E. coli DNA photolyase to a defined substrate containing a single T mean value of T dimer (1987), Nucleic Acids Res., 15, 1109-1120.
[Thoma 1999] Thoma, F. Light and dark in chromatin repair: repair of UV-induced DNA lesions by photolyase and nucleotide excision repair (1999), EMBO J., 18, 6585-6598.
[Christine 2002] Christine, K.S.; MacFarlane, A.W.t.; Yang, K.; Stanley, R.J. Cyclobutylpyrimidine dimer base flipping by DNA photolyase (2002), J. Biol. Chem., 277, 38339-38344.
[Aubert 1999] Aubert, C.; Mathis, P.; Eker, A.P.; Brettel, K. Intraprotein electron transfer between tyrosine and tryptophan in DNA photolyase from Anacystis nidulans (1999), Proc. Natl. Acad. Sci. USA, 96, 5423-5427.
[Nakayama 2004] Nakayama, T.; Todo, T.; Notsu, S.; Nakazono, M.; Zaitsu, K. Assay method for Escherichia coli photolyase activity using single-strand cis-syn cyclobutane pyrimidine dimer DNA as substrate (2004), Anal. Biochem., 329, 263-268.
[Kavakli 2004] Kavakli, I.H.; Sancar, A. Analysis of the role of intraprotein electron transfer in photoreactivation by DNA photolyase in vivo (2004), Biochemistry, 43, 15103-15110.
[Henry 2004] Henry, A.A.; Jimenez, R.; Hanway, D.; Romesberg, F.E. Preliminary characterization of light harvesting in E. coli DNA photolyase (2004), ChemBioChem, 5, 1088-1094.
[Kapetanaki 2004] Kapetanaki, S.M.; Ramsey, M.; Gindt, Y.M.; Schelvis, J.P.M. Substrate electric dipole moment exerts a pH-dependent effect on electron transfer in Escherichia coli photolyase (2004), J. Am. Chem. Soc., 126, 6214-6215.
[Hu 2008] Hu, J.; Quek, P.H. Effects of UV radiation on photolyase and implications with regards to photoreactivation following low- and medium-pressure UV disinfection (2008), Appl. Environ. Microbiol., 74, 327-328.
[Yang 2006] Yang, K.; Stanley, R.J. Differential distortion of substrate occurs when it binds to DNA photolyase: a 2-aminopurine study (2006), Biochemistry, 45, 11239-11245.
[Byrdin 2007] Byrdin, M.; Villette, S.; Eker, A.P.; Brettel, K. Observation of an intermediate tryptophanyl radical in W306F mutant DNA photolyase from Escherichia coli supports electron hopping along the triple tryptophan chain (2007), Biochemistry, 46, 10072-10077.
[Xu 2006] Xu, L.; Zhang, D.; Mu, W.; van Berkel, W.J.; Luo, Z. Reversible resolution of flavin and pterin cofactors of His-tagged Escherichia coli DNA photolyase (2006), Biochim. Biophys. Acta, 1764, 1454-1461.
[Essen 2006] Essen, L.O.; Klar, T. Light-driven DNA repair by photolyases (2006), Cell. Mol. Life Sci., 63, 1266-1277.
[Lukacs 2006] Lukacs, A.; Eker, A.P.; Byrdin, M.; Villette, S.; Pan, J.; Brettel, K.; Vos, M.H. Role of the middle residue in the triple tryptophan electron transfer chain of DNA photolyase: ultrafast spectroscopy of a Trp-->Phe mutant (2006), J. Phys. Chem. B, 110, 15654-15658.
[Yang 2007] Yang, K.; Matsika, S.; Stanley, R.J. 6MAP, a fluorescent adenine analogue, is a probe of base flipping by DNA photolyase (2007), J. Phys. Chem. B, 111, 10615-10625.
[Sancar 2006] Sancar, G.B.; Sancar, A. Purification and characterization of DNA photolyases (2006), Methods Enzymol., 408, 121-156.
[Prytkova 2007] Prytkova, T.R.; Beratan, D.N.; Skourtis, S.S. Photoselected electron transfer pathways in DNA photolyase (2007), Proc. Natl. Acad. Sci. USA, 104, 802-807.
[Xu 2008a] Xu, L.; Mu, W.; Ding, Y.; Luo, Z.; Han, Q.; Bi, F.; Wang, Y.; Song, Q. Active site of Escherichia coli DNA photolyase: Asn378 is crucial both for stabilizing the neutral flavin radical cofactor and for DNA repair (2008), Biochemistry, 47, 8736-8743.
[Goosen 2008] Goosen, N.; Moolenaar, G.F. Repair of UV damage in bacteria (2008), DNA Repair, 7, 353-379.
[Lukacs 2008] Lukacs, A.; Eker, A.P.; Byrdin, M.; Brettel, K.; Vos, M.H. Electron hopping through the 15 A triple tryptophan molecular wire in DNA photolyase occurs within 30 ps (2008), J. Am. Chem. Soc., 130, 14394-14395.
[Kao 2008] Kao, Y.T.; Tan, C.; Song, S.H.; Oztuerk, N.; Li, J.; Wang, L.; Sancar, A.; Zhong, D. Ultrafast dynamics and anionic active states of the flavin cofactor in cryptochrome and photolyase (2008), J. Am. Chem. Soc., 130, 7695-7701.
[Balland 2009] Balland, V.; Byrdin, M.; Eker, A.P.; Ahmad, M.; Brettel, K. What makes the difference between a cryptochrome and DNA photolyase? A spectroelectrochemical comparison of the flavin redox transitions (2009), J. Am. Chem. Soc., 131, 426-427.
[Sancar 2008] Sancar, A. Structure and function of photolyase and in vivo enzymology: 50th Anniversary (2008), J. Biol. Chem., 283, 32153-32157.
[Murphy 2008] Murphy, A.K.; Tammaro, M.; Cortazar, F.; Gindt, Y.M.; Schelvis, J.P. Effect of the cyclobutane cytidine dimer on the properties of Escherichia coli DNA photolyase (2008), J. Phys. Chem. B, 112, 15217-15226.
[Byrdin 2008] Byrdin, M.; Villette, S.; Espagne, A.; Eker, A.P.; Brettel, K. Polarized transient absorption to resolve electron transfer between tryptophans in DNA photolyase (2008), J. Phys. Chem. B, 112, 6866-6871.
[Yang 2008] Yang, K.; Stanley, R.J. The extent of DNA deformation in DNA photolyase-substrate complexes: a solution state fluorescence study (2008), Photochem. Photobiol., 84, 741-749.
[Henbest 2008] Henbest, K.B.; Maeda, K.; Hore, P.J.; Joshi, M.; Bacher, A.; Bittl, R.; Weber, S.; Timmel, C.R.; Schleicher, E. Magnetic-field effect on the photoactivation reaction of Escherichia coli DNA photolyase (2008), Proc. Natl. Acad. Sci. USA, 105, 14395-14399.
[Thiagarajan 2010] Thiagarajan, V.; Villette, S.; Espagne, A.; Eker, A.P.; Brettel, K.; Byrdin, M. DNA repair by photolyase: a novel substrate with low background absorption around 265 nm for transient absorption studies in the UV (2010), Biochemistry, 49, 297-303.
[Mueller 2009] Mueller, M.; Carell, T. Structural biology of DNA photolyases and cryptochromes (2009), Curr. Opin. Struct. Biol., 19, 277-285.
[Okafuji 2010] Okafuji, A.; Biskup, T.; Hitomi, K.; Getzoff, E.D.; Kaiser, G.; Batschauer, A.; Bacher, A.; Hidema, J.; Teranishi, M.; Yamamoto, K.; Schleicher, E.; Weber, S. Light-induced activation of class II cyclobutane pyrimidine dimer photolyases (2010), DNA Repair, 9, 495-505.
[Kodali 2009] Kodali, G.; Siddiqui, S.U.; Stanley, R.J. Charge redistribution in oxidized and semiquinone E. coli DNA photolyase upon photoexcitation: stark spectroscopy reveals a rationale for the position of Trp382 (2009), J. Am. Chem. Soc., 131, 4795-4807.
[Moldt 2009] Moldt, J.; Pokorny, R.; Orth, C.; Linne, U.; Geisselbrecht, Y.; Marahiel, M.A.; Essen, L.O.; Batschauer, A. Photoreduction of the folate cofactor in members of the photolyase family (2009), J. Biol. Chem., 284, 21670-21683.
[Byrdin 2010] Byrdin, M.; Lukacs, A.; Thiagarajan, V.; Eker, A.P.; Brettel, K.; Vos, M.H. Quantum yield measurements of short-lived photoactivation intermediates in DNA photolyase: toward a detailed understanding of the triple tryptophan electron transfer chain (2010), J. Phys. Chem. A, 114, 3207-3214.
[Sokolowsky 2010] Sokolowsky, K.; Newton, M.; Lucero, C.; Wertheim, B.; Freedman, J.; Cortazar, F.; Czochor, J.; Schelvis, J.P.; Gindt, Y.M. Spectroscopic and Thermodynamic Comparisons of Escherichia coli DNA Photolyase and Vibrio cholerae Cryptochrome 1 (2010), J. Phys. Chem. B, 114, 7121-7130.
[Lucas-Lledo 2009] Lucas-Lledo, J.I.; Lynch, M. Evolution of mutation rates: phylogenomic analysis of the photolyase/cryptochrome family (2009), Mol. Biol. Evol., 26, 1143-1153.
[Chang 2010] Chang, C.W.; Guo, L.; Kao, Y.T.; Li, J.; Tan, C.; Li, T.; Saxena, C.; Liu, Z.; Wang, L.; Sancar, A.; Zhong, D. Ultrafast solvation dynamics at binding and active sites of photolyases (2010), Proc. Natl. Acad. Sci. USA, 107, 2914-2919.
[Chaves 2011a] Chaves, I.; Pokorny, R.; Byrdin, M.; Hoang, N.; Ritz, T.; Brettel, K.; Essen, L.O.; van der Horst, G.T.; Batschauer, A.; Ahmad, M. The cryptochromes: blue light photoreceptors in plants and animals (2011), Annu. Plant Biol., 62, 335-364.
[Brettel 2010] Brettel, K.; Byrdin, M. Reaction mechanisms of DNA photolyase (2010), Curr. Opin. Struct. Biol., 20, 693-701.
[Xu 2010b] Xu, L.; Zhu, G. The roles of several residues of Escherichia coli DNA photolyase in the highly efficient photo-repair of cyclobutane pyrimidine dimers (2010), J. Nucleic Acids, 2010, 794782.
[Wijaya 2013] Wijaya, I.M.; Zhang, Y.; Iwata, T.; Yamamoto, J.; Hitomi, K.; Iwai, S.; Getzoff, E.D.; Kandori, H. Detection of distinct alpha-helical rearrangements of cyclobutane pyrimidine dimer photolyase upon substrate binding by Fourier transform infrared spectroscopy (2013), Biochemistry, 52, 1019-1027.
[Wilson 2011] Wilson, T.J.; Crystal, M.A.; Rohrbaugh, M.C.; Sokolowsky, K.P.; Gindt, Y.M. Evidence from thermodynamics that DNA photolyase recognizes a solvent-exposed CPD lesion (2011), J. Phys. Chem. B, 115, 13746-13754.
[Liu 2011] Liu, Z.; Tan, C.; Guo, X.; Kao, Y.T.; Li, J.; Wang, L.; Sancar, A.; Zhong, D. Dynamics and mechanism of cyclobutane pyrimidine dimer repair by DNA photolyase (2011), Proc. Natl. Acad. Sci. USA, 108, 14831-14836.
[Sancar 2016] Sancar, A. Mechanisms of DNA repair by photolyase and excision nuclease (Nobel lecture) (2016), Angew. Chem. Int. Ed. Engl., 55, 8502-8527 .
[Zhang 2017] Zhang, M.; Wang, L.; Zhong, D. Photolyase dynamics and electron-transfer mechanisms of DNA repair (2017), Arch. Biochem. Biophys., 632, 158-174 .
[Schelvis 2015] Schelvis, J.P.; Zhu, X.; Gindt, Y.M. Enzyme-substrate binding kinetics indicate that photolyase recognizes an extrahelical cyclobutane thymidine dimer (2015), Biochemistry, 54, 6176-6185 .
[Mueller 2016] Mueller, P.; Brettel, K.; Grama, L.; Nyitrai, M.; Lukacs, A. Photochemistry of wild-type and N378D mutant E. coli DNA photolyase with oxidized FAD cofactor studied by transient absorption spectroscopy (2016), Chemphyschem, 17, 1329-1340 .
[Rousseau 2018] Rousseau, B.J.G.; Shafei, S.; Migliore, A.; Stanley, R.J.; Beratan, D.N. Determinants of photolyases DNA repair mechanism in Mesophiles and Extremophiles (2018), J. Am. Chem. Soc., 140, 2853-2861 .
[Narayanan 2017] Narayanan, M.; Singh, V.R.; Kodali, G.; Moravcevic, K.; Stanley, R.J. An ethenoadenine FAD analog accelerates UV dimer repair by DNA photolyase (2017), Photochem. Photobiol., 93, 343-354 .
[Kavakli 2017] Kavakli, I.H.; Baris, I.; Tardu, M.; Guel, S.; Oener, H.; Cal, S.; Bulut, S.; Yarparvar, D.; Berkel, C.; Ustaoglu, P.; Aydin, C. The photolyase/cryptochrome family of proteins as DNA repair enzymes and transcriptional repressors (2017), Photochem. Photobiol., 93, 93-103 .
[Liu 2015] Liu, Z.; Wang, L.; Zhong, D. Dynamics and mechanisms of DNA repair by photolyase (2015), Phys. Chem. Chem. Phys., 17, 11933-11949 .
[Zhang 2016] Zhang, M.; Wang, L.; Shu, S.; Sancar, A.; Zhong, D. Bifurcating electron-transfer pathways in DNA photolyases determine the repair quantum yield (2016), Science, 354, 209-213 .
[Vechtomova 2020] Vechtomova, Y.L.; Telegina, T.A.; Kritsky, M.S. Evolution of proteins of the DNA photolyase/cryptochrome family (2020), Biochemistry, 85, S131-S153.